# TIMP2
Type: protein
Organism: Homo sapiens
Identifier: P16035
Protein name: Metalloproteinase inhibitor 2

Targets:
- TIMP2 down-regulates Angiogenesis (phenotype) (indirect). PMID 17326328
- TIMP2 up-regulates the quantity of LRP2 by binding. PMID 28659595